GW 7647
organism not stated, Comparative Toxicogenomics Database, MeSH C453899

GW 7647 results in increased activity of protein:
- PPARA (PMID 25491112)

Interactions in context:
- GW 7647 binds to and results in increased activity of PPARA protein (PMID 21324916, 22465071, 23315828)
